CRYAB (Homo sapiens): relations recorded in PhosphoSitePlus

CRYAB has its phosphorylation controlled by MAPK14 [PMID 8175657, 9368070, 10706390, 11096101, 11158243, 12060738 and 24 more]; PLK2 [PMID 8175657, 9368070, 9774459, 11096101, 11158243, 12060738 and 17 more].